Reaction: H2O2 + (2-Aminoethyl)phosphonate <-> Phosphate + Ethanolamine (SABIO-RK)
Pathways: Phosphonate and phosphinate metabolism
KEGG Reaction: R04248